Reaction: 4-Methylumbelliferyl-beta-D-N,N'-diacetylchitobioside (MNXM166437) + H2O (WATER) = beta-D-N,N'-Diacetylchitobiose (MNXM167296) + 4-methylumbelliferone (MNXM3866)
Not balanced or not checked.
Compounds:
- 4-Methylumbelliferyl-beta-D-N,N'-diacetylchitobioside (MNXM166437; sabiorkM:23170)
- H2O (WATER; mnx:WATER), H2O, charge 0, SMILES [H]O[H]
- beta-D-N,N'-Diacetylchitobiose (MNXM167296; sabiorkM:23152)
- 4-methylumbelliferone (MNXM3866; chebi:17224), C10H8O3, charge 0, SMILES CC1=CC(=O)OC2=C1C=CC(O)=C2

The same reaction in each source database:
- SABIO-RK: H2O + 4-Methylumbelliferyl-beta-D-N,N'-diacetylchitobioside = 4-Methylumbelliferone + beta-D-N,N'-Diacetylchitobiose

Names: chitinase
EC numbers: 3.2.1.14 (chitinase)
Source identifiers: SABIO-RK 8065
MetaNetX MNXR133668
